Reactions and enzymes of one metabolic pathway
- acetylesterase (EC 3.1.1.6) [Homo sapiens AADAC, ABHD2, CEL; Mus musculus Aadac, Abhd2, Cel]: 13-sophorosyloxydocosanoate 6,6''-diacetate + H2O = H+ + 13-[O(2')-beta-D-glucopyranosyl-beta-D-glucopyranosyloxy]docosanoate O(6'')-acetate + acetate
   note: natural substrates
   ids: MetaCyc DIGLUCODIACETYL-DOCOSANOATE-LYSIS-RXN
- acetylesterase (EC 3.1.1.6) [Homo sapiens AADAC, ABHD2, CEL; Mus musculus Aadac, Abhd2, Cel]: 13-[O(2')-beta-D-glucopyranosyl-beta-D-glucopyranosyloxy]docosanoate O(6'')-acetate + H2O = H+ + sophorosyloxydocosanoate + acetate
   note: natural substrates
   ids: MetaCyc DIGLUCOACETYL-DOCOSANOATE-HYDROLYSIS-RXN
Gene names in square brackets are Swiss-Prot proteins with that EC number.

Pathway: sophorosyloxydocosanoate deacetylation (MetaCyc pathway; reactions matched in BKMS-react)